Pathway figure: Illustration of the working mechanisms for FGF21 prevention of spontaneous and diabetes-induced germ cell apoptosis
Paper: The Protective Effect of FGF21 on Diabetes-Induced Male Germ Cell Apoptosis Is Associated With Up-Regulated Testicular AKT and AMPK/Sirt1/PGC-1α Signaling. Xin Jiang, et al. Endocrinology. 2015 Mar;156(3):1156-1170. PMC6285187, Figure 8
Possible Homo sapiens genes, matched automatically to the figure's text: FGF21, AKT1, AKT2, GSK3B, SIRT1, MDM2

Caption: Illustration of the working mechanisms for FGF21 prevention of spontaneous and diabetes-induced germ cell apoptosis. Diabetes adversely affects glucose metabolism (AKT/GSK-3β/GS signaling) and fatty acid oxidation (AMPK/Sirt1/PGC-1α) in testis, leading to the accumulation of metabolic intermediates that cause testicular oxidative damage and germ cell apoptosis. FGF21 deficiency exacerbates these defects, leading to testicular cell apoptosis. In nondiabetics, FGF21 preserves almost normal spermatogenesis through the AKT-signaling pathway to inhibit p53 via AKT1/MDM2.
